EC 3.4.22.38: cathepsin K (BRENDA) (part 3 of 16)
Reaction: Broad proteolytic activity. With small-molecule substrates and inhibitors, the major determinant of specificity is P2, which is preferably Leu, Met > Phe, and not Arg
Activators (+) in Homo sapiens: DTT [Lecaille 2007, Shinozuka 2006, Palmer 2006, Adkison 2006, Barrett 2007]; DMSO [Palmer 2006]; EDTA [Palmer 2006]; chondroitin 4-sulfate (activates 2fold in 24 h) [Dejica 2008]; chondroitin 6-sulfate (activates 2.5fold in 24 h) [Dejica 2008]; retinoic acid stimulates cathepsin K expression [Zhao 2009]; cathepsin K is activated by proteolytic cleavage [Kozloff 2009]; procathepsin K is activated by incubation at 37°C in the presence of DTT and dextran sulfate at final concentrations of 1 mM and 100 mg/ml, respectively [Tada 2008]; chondroitin 4-sulfate (18.5 kDa and 37 kDa fractions, the unique triple-helical collagen-degrading activity of cathepsin K depends on the formation of complexes with bone-or cartilage-resident glycosaminoglycans, such as chondroitin 4-sulfate, structure of the complex involving Asp6, Arg8, Lys9, Lys10, Ile171, Glu172, and Asn190 for interaction, the binding sites with chondroitin 4-sulfate are located in the R-domain of cathepsin K and are distant from its active site, detailed overview) [Li 2008]; cathepsin K is increased by a suppressive L-thyroxine therapy [Mikosch 2008]; chondroitin sulfate (non-essential activator in assays using low-molecular-mass substrates, 4fold stimulation of activity at 0.2 mM) [Novinec 2010]; dermatan sulfate (non-essential activator in assays using low-molecular-mass substrates, 4fold stimulation of activity at 0.2 mM) [Novinec 2010]; heparin (12fold stimulation of activity at 0.2 mM) [Novinec 2010]; hyaluronan has no effect on activity [Novinec 2010]; NaCl (300 mM NaCl stimulates enzyme activity) [Novinec 2010]; chondroitin 4-sulfate (required for gelatinolytic activity) [Cherney 2011]; Pepsin [Cherney 2011]; dithiothreitol [Roy 2012]; L-cysteine [Roy 2012]; zymogen activation occurs at pH 4.0 [Roy 2012]
Inhibitors (-) in Homo sapiens: leupeptin [Bossard 1996, Roy 2012]; not inhibitory are pepstatin, phenylmethylsulfonylfluoride, EDTA, 1,10-phenanthroline [Bossard 1996]; trans-epoxysuccinyl-L-leucylamido-(4-guanidino)butane (i.e. E-64) [Bossard 1996, Brömme 1996b]; 4-Morpholinecarbonyl-Ala-homophenylalanine-PSI(CH=CH-SO2-Ph) [Brömme 1996a]; 4-Morpholinecarbonyl-aminohexanoic acid-homophenylalanine-PSI(CH=CH-SO2-Ph) [Brömme 1996a]; 4-Morpholinecarbonyl-Gly-homophenylalanine-PSI(CH=CH-SO2-Ph) [Brömme 1996a]; 4-Morpholinecarbonyl-Ile-homophenylalanine-PSI(CH=CH-SO2-Ph) [Brömme 1996a]; 4-Morpholinecarbonyl-Leu-homophenylalanine-PSI(CH=CH-SO2-Ph) [Brömme 1996a]; 4-Morpholinecarbonyl-Met-homophenylalanine-PSI(CH=CH-SO2-Ph) [Brömme 1996a]; 4-Morpholinecarbonyl-methionine dioxide-homophenylalanine-PSI(CH=CH-SO2-Ph) [Brömme 1996a]; 4-Morpholinecarbonyl-Phe-homophenylalanine-PSI(CH=CH-SO2-Ph) [Brömme 1996a]; 4-Morpholinecarbonyl-Val-homophenylalanine-PSI(CH=CH-SO2-Ph) [Brömme 1996a]; N-[(1E,3S)-5-phenyl-1-(phenylsulfonyl)pent-1-en-3-yl]-N2-(piperazin-1-ylcarbonyl)-D-leucinamide (i.e. APC3328) [McGrath 1997]; Human squamous cell carcinoma antigen 1 (i.e. SCCA1) [Schick 1998]; N-[(1E,3S)-5-phenyl-1-(phenylsulfonyl)pent-1-en-3-yl]-N2-(piperazin-1-ylcarbonyl)-D-leucinamide i.e. APC3328 [Linnevers 1997]; Benzyloxycarbonyl-Phe-Ala-CHN2 [Brömme 1996b]; Benzyloxycarbonyl-Phe-Phe-CHN2 [Brömme 1996b]; calpeptin [Brömme 1996b]; chicken cystatin [Brömme 1996b]; chymostatin [Brömme 1996b]; iodoacetate [Brömme 1996b]; Synthetic inhibitors [Thomson 1997]; ((S)-1-[1-[4(R,S)-((S)-2-benzyloxycarbonylamino-4-methylpentanoylamino)-3-oxoazepan-1-yl]methanoyl]-3-methylbutl)carbamic acid benzyl ester (the faster eluting diastereomer C34H46N4O7*0.4H2O; the slower eluting diastereomer C34H46N4O7*0.3H2O) [Marquis 2001a]; benzofuran-2-carboxylic acid [(S)-3-methyl-1-[2-oxo-3-(pyridin-2-ylsulfonylamino)propylcarbamoyl]butyl]amide [Marquis 2001a]; N-[(1S)-1-((3-hydroxy-1-[(3-pyridin-2-ylphenyl)acetyl]azepan-4-yl)carbamoyl)-3-methylbutyl]-5-(2-morpholin-4-ylethoxy)-1-benzofuran-2-carboxamide [Marquis 2001a]; N-[(1S)-3-methyl-1-(((4R)-3-oxo-1-[(3-pyridin-2-ylphenyl)acetyl]azepan-4-yl)carbamoyl)butyl]-5-(2-morpholin-4-ylethoxy)-1-benzofuran-2-carboxamide [Marquis 2001a]; N-[(1S)-3-methyl-1-([(4S)-3-oxo-1-[(3-pyridin-2-ylphenyl)acetyl]azepan-4-yl]carbamoyl)butyl]-5-(2-morpholin-4-ylethoxy)-1-benzofuran-2-carboxamide [Marquis 2001a]; (2R)-N-(cyanomethyl)-4-methyl-2-[4'-(1-piperazinyl)-[1,1'-biphenyl]-3-yl]pentanamide (IC 50: 3 nM, reversible inhibition) [Robichaud 2003]
Inhibitors (-) in Homo sapiens: procathepsin K [Guay 2000]; procathepsin L [Guay 2000]; procathepsin S [Guay 2000]; 1-cyano-3-azetidinyl cyclohexylmethyl ether (IC 50: 20 nM) [Falgueyret 2001]; 3-(benzyloxy)-1-cyanoazetidine (IC 50: 40 nM) [Falgueyret 2001]; 3-[(benzyloxy)methyl]-1-cyanopyrrolidine (IC 50: 100 nM) [Falgueyret 2001]; benzyl 1-cyano-3-pyrrolidinylcarbamate (IC 50: 40 nM) [Falgueyret 2001]; N-(1-cyano-3-pyrrolidinyl)benzamide (IC 50: 370 nM) [Falgueyret 2001]; N-(1-cyano-3-pyrrolidinyl)[1,1'-biphenyl]-4-carboxamide (IC 50: 290 nM) [Falgueyret 2001]; N-(1-cyano-3pyrrolidinyl)benzenesulfonamide (IC 50: 50 nM) [Falgueyret 2001]; N-[(1-cyano-2-pyrrolidinyl)methyl]benzamide (IC 50: 0.013 mM) [Falgueyret 2001]; N-[(1-cyano-2-pyrrolidinyl)methyl]benzenesulfonamide (IC 50: 0.012 mM) [Falgueyret 2001]; N-[(1-cyano-3-azetidinyl)methyl]benzamide (IC 50: 70 nM) [Falgueyret 2001]; N-[(1-cyano-3-azetidinyl)methyl]benzenesulfonamide (IC 50: 20 nM) [Falgueyret 2001]; N-[(1-cyano-3-azetidinyl)methyl]cyclohexanecarboxamide (IC 50: 5 nM) [Falgueyret 2001]; N-[(1-cyano-3pyrrolidinyl)methyl]benzenesulfonamide (IC 50: 200 nM) [Falgueyret 2001]; cathepsin K propeptide [Billington 2000]; 2,2'-N,N'-bis(benzyloxycarbonyl)-L-leucinylcarbohydrazide [Bossard 1999]; 1,5-(N-benzyloxycarbonylleucyl)carbohydrazide [Wang 2002]; 1-(N-benzyloxycarbonylleucyl)-5-(phenylalanylleucyl)carbohydrazide [Wang 2002]; Boc-1-(N-benzyloxycarbonylleucyl)-5-(phenylalanylleucyl)carbohydrazide [Wang 2002]; mPEG-1-(N-benzyloxycarbonylleucyl)-5-(phenylalanylleucyl)carbohydrazide (conjugate) [Wang 2002]; PHPMA-1-(N-benzyloxycarbonylleucyl)-5-(phenylalanylleucyl)carbohydrazide (conjugate) [Wang 2002]; PHPMA-GG-1-(N-benzyloxycarbonylleucyl)-5-(phenylalanylleucyl)carbohydrazide (conjugate) [Wang 2002]; STPHPMA-1-(N-benzyloxycarbonylleucyl)-5-(phenylalanylleucyl)carbohydrazide (conjugate) [Wang 2002]; (S,S)-piperidine-4-carboxylic acid [1-[1-(benzoxazole-2-carbonyl)-3-phenyl-propylcarbamoyl]-3-methyl-butyl]-amide [McGrath 2003]; piperidine-4-carboxylic acid [3-methyl-1[1-(1-oxa-3-aza-cyclopenta[a]naphthalene-2-carbonyl)-3-phenyl-propylcarbamoyl]-butyl]-amide trifluoroacetate [McGrath 2003]; piperidine-4-carboxylic acid [3-methyl-1[1-(naphtho[1,2-d]oxazole-2-carbonyl)-3-phenyl-propylcarbamoyl]-butyl]-amide trifluoroacetate [McGrath 2003]; ((S)-1-[[(3R,S)-((S)-2-benzyloxycarbonylamino-4-methylpentanoylamino)-3-oxopiperidin-1-yl]methanoyl]-3-methylbutyl)carbamic acid benzyl ester [Marquis 2001b]; ((S)-1-[[(3R,S)-((S)-2-benzyloxycarbonylamino-4-methylpentanoylamino)-4-oxopyrrolidin-1-yl]methanoyl]-3-methylbutyl)carbamic acid benzyl ester [Marquis 2001b]
Inhibitors (-) in Homo sapiens: ((S)-1-[[(3R,S)-((S)-2-benzyloxycarbonylmethylamino-4-methylpentanoylamino)-4-oxopyrrolidin-1-yl]methanoyl]-3-methylbutyl)carbamic acid benzyl ester [Marquis 2001b]; quinoline-2-carboxylic acid [(S)-1-((3R,S)-4-oxotetrahydrofuran-3ylcarbamoyl)-3-methylbutyl]amide [Marquis 2001b]; [(S)-1-((3R,S)-1-acetyl-4-oxopyrrolidin-3-ylcarbamoyl)-3-methylbutyl]carbamic acid benzyl ester [Marquis 2001b]; [(S)-1-((3R,S)-4-oxotetrahydrofuran-3-ylcarbamoyl)-3-methylbutyl]carbamic acid benzyl ester [Marquis 2001b]; [(S)-1-((4R,S)-3-oxotetrahydropyran-4-ylcarbamoyl)-3-methylbutyl]carbamic acid benzyl ester [Marquis 2001b]; N-(2,3-dichlorophenyl)triazolyl-L-leucine-(2-(4-methoxy)phenylaminoethyl)amide (IC50: 9 nM) [Altmann 2002]; N-(2-chlorophenyl)triazolyl-L-leucine-(2-(4-methoxy)phenylaminoethyl)amide (IC50: 6 nM) [Altmann 2002]; N-(5-isopropyl)pyridine-2-carboxyl-L-leucine-(2-(4-methoxy)phenylaminoethyl)amide (IC50: less than 3 nM) [Altmann 2002]; N-4-benzyloxybenzoyl-L-leucine-(2-(4-methoxy)phenylaminoethyl)amide (IC50: 6 nM) [Altmann 2002]; N-4-isopropylbenzoyl-L-leucine-(2-(4-methoxy)phenylaminoethyl)amide (IC50: less than 3 nM) [Altmann 2002]; N-4-methoxybenzoyl-L-leucine-(2-(4-methoxy)phenylaminoethyl)amide [Altmann 2002]; N-4-propylbenzoyl-L-leucine-(2-(4-methoxy)phenylaminoethyl)amide (IC50: less than 3 nM) [Altmann 2002]; 1-Isopropyl-2-methylpropyl (1S)-1-cyclohexylmethyl-2,3-dioxo-3-[(thien-2-ylmethyl)-amino]propylcarbamate (IC50: 14 nM) [Tavares 2004]; 1-Isopropyl-2-methylpropyl (1S)-1-isoprpyl-2,3-dioxo-3-[(thien-2-ylmethyl)-amino]propylcarbamate (IC50: 47 nM) [Tavares 2004]; 1-Isopropyl-2-methylpropyl (1S)-1-methyl-2,3-dioxo-3-[(thien-2-ylmethyl)-amino]propylcarbamate (IC50: 360 nM) [Tavares 2004]; 1-Isopropyl-2-methylpropyl (1S)-1-[(isoxazol-3-ylamino)(oxo)acetyl]pentylcarbamate (IC50: 5.1 nM) [Tavares 2004]; 1-Isopropyl-2-methylpropyl (1S)-1-[oxo(1,3,4-thiadiazol-2-ylamino)acetyl]pentylcarbamate (IC50: 83 nM) [Tavares 2004]; 1-Isopropyl-2-methylpropyl (1S)-1-[oxo(1,3-thiazol-2-ylamino)acetyl]pentylcarbamate (IC50: 40 nM) [Tavares 2004]; 1-Isopropyl-2-methylpropyl (1S)-1-[oxo(1H-pyrazol-5-ylamino)acetyl]pentylcarbamate (IC50: 0.77 nM) [Tavares 2004]; 1-Isopropyl-2-methylpropyl (1S)-1-[oxo(isoquinolin-2-ylamino)acetyl]pentylcarbamate (IC50: 4.8 nM) [Tavares 2004]; 1-Isopropyl-2-methylpropyl (1S)-1-[oxo(pyrazin-2-ylamino)acetyl]pentylcarbamate (IC50: 52 nM) [Tavares 2004]; 1-Isopropyl-2-methylpropyl (1S)-1-[oxo(pyridin-2-ylamino)acetyl]pentylcarbamate (IC50: 32 nM) [Tavares 2004]
Inhibitors (-) in Homo sapiens: 1-Isopropyl-2-methylpropyl (1S)-1-[oxo(pyridin-3-ylamino)acetyl]pentylcarbamate (IC50: 95 nM) [Tavares 2004]; 1-Isopropyl-2-methylpropyl (1S)-1-[oxo(quinolin-2-ylamino)acetyl]pentylcarbamate (IC50: 250 nM) [Tavares 2004]; 1-Isopropyl-2-methylpropyl (1S)-1-[oxo[(1-phenyl-1H-pyrazol-5-yl)amino]acetyl]pentylcarbamate (IC50: 15 nM) [Tavares 2004]; 1-Isopropyl-2-methylpropyl (1S)-1-[oxo[(1-pyridin-2-yl-1H-pyrazol-5-yl)amino]acetyl]pentylcarbamate (IC50: 62 nM) [Tavares 2004]; 1-Isopropyl-2-methylpropyl (1S)-1-[oxo[(1-pyridin-4-yl-1H-pyrazol-5-yl)amino]acetyl]pentylcarbamate (IC50: 25 nM) [Tavares 2004]; 1-Isopropyl-2-methylpropyl (1S)-1-[oxo[(3-phenyl-1H-pyrazol-5-yl)amino]acetyl]pentylcarbamate (IC50: 0.65 nM) [Tavares 2004]; 1-Isopropyl-2-methylpropyl (1S)-1-[oxo[(4-phenyl-1H-pyrazol-5-yl)amino]acetyl]pentylcarbamate (IC50: 0.21 nM) [Tavares 2004]; 1-Isopropyl-2-methylpropyl (1S)-1-[oxo[(thien-2-ylmethyl)-amino]acetyl]pentylcarbamate (IC50: 9.2 nM) [Tavares 2004]; 1-Isopropyl-2-methylpropyl (1S)-1-[[(1-cyclobutyl-1H-pyrazol-5-yl)amino](oxo)acetyl]pentylcarbamate (IC50: 15 nM) [Tavares 2004]; 1-Isopropyl-2-methylpropyl (1S)-1-[[(1-cyclohexyl-1H-pyrazol-5-yl)amino](oxo)acetyl]pentylcarbamate (IC50: 22 nM) [Tavares 2004]; 1-Isopropyl-2-methylpropyl (1S)-1-[[(1-cyclopentyl-1H-pyrazol-5-yl)amino](oxo)acetyl]pentylcarbamate (IC50: 20 nM) [Tavares 2004]; 1-Isopropyl-2-methylpropyl (1S)-1-[[(1-ethyl-1H-pyrazol-5-yl)amino](oxo)acetyl]pentylcarbamate (IC50: 26 nM) [Tavares 2004]; 1-Isopropyl-2-methylpropyl (1S)-1-[[(1-isobutyl-1H-pyrazol-5-yl)amino](oxo)acetyl]pentylcarbamate (IC50: 39 nM) [Tavares 2004]; 1-Isopropyl-2-methylpropyl (1S)-1-[[(1-isopropyl-1H-pyrazol-5-yl)amino](oxo)acetyl]pentylcarbamate (IC50: 17 nM) [Tavares 2004]; 1-Isopropyl-2-methylpropyl (1S)-1-[[(1-methyl-1H-pyrazol-3-yl)amino](oxo)acetyl]pentylcarbamate (IC50: 0.41 nM) [Tavares 2004]; 1-Isopropyl-2-methylpropyl (1S)-1-[[(1-methyl-1H-pyrazol-5-yl)amino](oxo)acetyl]pentylcarbamate (IC50: 32 nM) [Tavares 2004]; 1-Isopropyl-2-methylpropyl (1S)-1-[[(3-methyl-1H-pyrazol-5-yl)amino](oxo)acetyl]pentylcarbamate (IC50: 0.71 nM) [Tavares 2004]; 1-Isopropyl-2-methylpropyl (1S)-1-[[(4-bromo-1H-pyrazol-5-yl)amino](oxo)acetyl]pentylcarbamate (IC50: 0.24 nM) [Tavares 2004]; 1-Isopropyl-2-methylpropyl (1S)-1-[[(4-cyano-1H-pyrazol-5-yl)amino](oxo)acetyl]pentylcarbamate (IC50: 0.91 nM) [Tavares 2004]; 1-Isopropyl-2-methylpropyl (1S)-1-[[(4-fluoro-1H-indazol-3-yl)amino](oxo)acetyl]pentylcarbamate (IC50: 0.26 nM) [Tavares 2004]
Inhibitors (-) in Homo sapiens: 1-Isopropyl-2-methylpropyl (1S)-1-[[(4-methyl-1H-pyrazol-5-yl)amino](oxo)acetyl]pentylcarbamate (IC50: 0.47 nM) [Tavares 2004]; 1-Isopropyl-2-methylpropyl (1S)-1-[[[1-(3,3-dimethyl)-1H-pyrazol-5-yl]amino](oxo)acetyl]pentylcarbamate (IC50: 62 nM) [Tavares 2004]; 1-Isopropyl-2-methylpropyl (1S)-1-[[[1-(cyclopropylmethyl)-1H-pyrazol-5-yl]amino](oxo)acetyl]pentylcarbamate (IC50: 27 nM) [Tavares 2004]; 1-Isopropyl-2-methylpropyl (1S)-2,3-dioxo--1-phenyl-3-[(thien-2-ylmethyl)-amino]propylcarbamate (IC50: 27 nM) [Tavares 2004]; 1-Isopropyl-2-methylpropyl (1S)-3-methyl-1-[oxo[(thien-2-ylmethyl)-amino]acetyl]butylcarbamate (IC50: 24 nM) [Tavares 2004]; 1-Isopropyl-2-methylpropyl (1S,2S)-2-methyl-1-[oxo[(thien-2-ylmethyl)-amino]acetyl]butylcarbamate (IC50: 87 nM) [Tavares 2004]; 1-Isopropyl-2-methylpropyl 2,3-dioxo-3-[(thien-2-ylmethyl)-amino]propylcarbamate (IC50: 0.012 mM) [Tavares 2004]; Ethyl 5-[((3S)-3[[(isopropyl-2-methylpropoxy)carbonyl]amide]-2-oxoheptanoyl)amino]-1H-pyrazole-4-carboxylate (IC50: 1.7 nM) [Tavares 2004]; E-64 (a cysteine protease inhibitor) [Hwang 2002]; N-(4-chlorophenyl)-2-methylalanyl-N-[(1R)-2-(benzyloxy)-1-cyanoethyl]-L-leucinamide (IC50 is below 1 nM) [Altmann 2006]; N-[(1R)-2-(benzyloxy)-1-cyanoethyl]-N2-[(2-methyl-1H-imidazol-1-yl)acetyl]-L-leucinamide (IC50: 190 nM) [Altmann 2006]; N-[(1R)-2-(benzyloxy)-1-cyanoethyl]-N2-[(4-phenylpiperidin-1-yl)acetyl]-L-leucinamide (IC50: 84 nM) [Altmann 2006]; N-[(1R)-2-(benzyloxy)-1-cyanoethyl]-N2-[(4-pyridin-4-ylpiperazin-1-yl)acetyl]-L-leucinamide (IC50: 9 nM) [Altmann 2006]; N-[(1R)-2-(benzyloxy)-1-cyanoethyl]-N2-[(5-methyl-1H-imidazol-4-yl)acetyl]-L-leucinamide (IC50: 24 nM) [Altmann 2006]; N-[(1R)-2-(benzyloxy)-1-cyanoethyl]-N2-[2-(4-chlorophenoxy)-2-methylpropanoyl]-L-leucinamide (IC50 is below 1 nM) [Altmann 2006]; N-[(1S)-1-([(1R)-2-(benzyloxy)-1-cyanoethyl]carbamoyl)-3-methylbutyl]-1-methyl-1H-indole-2-carboxamide (IC50 is below 1 nM) [Altmann 2006]; N-[(1S)-1-([(1R)-2-(benzyloxy)-1-cyanoethyl]carbamoyl)-3-methylbutyl]-1H-indole-2-carboxamide (IC50: 430 nM) [Altmann 2006]; N2-[(benzyloxy)carbonyl]-N-((1S)-1-cyano-2-[4-(trifluoromethyl)phenyl]ethyl)-L-leucinamide (IC50: 43 nM) [Altmann 2006]; N2-[(benzyloxy)carbonyl]-N-[(1R)-2-(benzyloxy)-1-cyanoethyl]-L-leucinamide (IC50: 9 nM) [Altmann 2006]; N2-[(benzyloxy)carbonyl]-N-[(1R)-2-tert-butoxy-1-cyanoethyl]-L-leucinamide (IC50: 240 nM) [Altmann 2006]; N2-[(benzyloxy)carbonyl]-N-[(1S)-1-cyano-2-(3-methylphenyl)ethyl]-L-leucinamide (IC50: 120 nM) [Altmann 2006]
Inhibitors (-) in Homo sapiens: N2-[(benzyloxy)carbonyl]-N-[(1S)-1-cyano-2-(4-methoxyphenyl)ethyl]-L-leucinamide (IC50: 63 nM) [Altmann 2006]; N2-[(benzyloxy)carbonyl]-N-[(1S)-1-cyano-2-(4-methylphenyl)ethyl]-L-leucinamide (IC50: 48 nM) [Altmann 2006]; N2-[(benzyloxy)carbonyl]-N-[(1S)-2-(4-tert-butoxyphenyl)-1-cyanoethyl]-L-leucinamide (IC50: 398 nM) [Altmann 2006]; 3-(4-([4'-((1-[(cyanomethyl)carbamoyl]cyclohexyl)carbamoyl)biphenyl-4-yl]oxy)piperidin-1-yl)propanoic acid [Palmer 2005]; 3-bromo-N-(1-[(cyanomethyl)carbamoyl]cyclohexyl)benzamide [Palmer 2005]; 4'-(4-tert-butylpiperazin-1-yl)-N-(1-[(cyanomethyl)carbamoyl]cyclohexyl)biphenyl-4-carboxamide [Palmer 2005]; 4'-[4-(tert-butylamino)piperidin-1-yl]-N-(1-[(cyanomethyl)carbamoyl]cyclohexyl)biphenyl-4-carboxamide [Palmer 2005]; 4-(2-[(3R)-3-aminopyrrolidin-1-yl]-1,3-thiazol-4-yl)-N-(1-[(cyanomethyl)carbamoyl]cyclohexyl)benzamide [Palmer 2005]; 4-amino-N-(1-[(cyanomethyl)carbamoyl]cyclohexyl)benzamide [Palmer 2005]; 4-bromo-N-(1-[(cyanomethyl)carbamoyl]cyclohexyl)benzamide [Palmer 2005]; 4-[2-(1,4'-bipiperidin-1'-yl)-1,3-thiazol-4-yl]-N-(1-[(cyanomethyl)carbamoyl]cyclohexyl)benzamide [Palmer 2005]; 4-[2-(4-tert-butylpiperazin-1-yl)-1,3-thiazol-4-yl]-N-(1-[(cyanomethyl)carbamoyl]cyclohexyl)benzamide [Palmer 2005]; 5-bromo-N-(1-[(cyanomethyl)carbamoyl]cyclohexyl)thiophene-2-carboxamide [Palmer 2005]; benzyl (1-[(cyanomethyl)carbamoyl]-2-hydroxypropyl)carbamate [Palmer 2005]; benzyl [(1S)-2-[(cyanomethyl)amino]-1-(naphthalen-2-ylmethyl)-2-oxoethyl]carbamate [Palmer 2005]; N-(1-[(cyanomethyl)carbamoyl]cyclohexyl)-2-pyridin-4-yl-1,3-thiazole-4-carboxamide [Palmer 2005]; N-(1-[(cyanomethyl)carbamoyl]cyclohexyl)-4'-(4-fluoropiperidin-4-yl)biphenyl-4-carboxamide [Palmer 2005]; N-(1-[(cyanomethyl)carbamoyl]cyclohexyl)-4'-(dimethylamino)biphenyl-4-carboxamide [Palmer 2005]; N-(1-[(cyanomethyl)carbamoyl]cyclohexyl)-4'-(piperazin-1-ylsulfonyl)biphenyl-4-carboxamide [Palmer 2005]; N-(1-[(cyanomethyl)carbamoyl]cyclohexyl)-4'-([(2S)-1-methylpyrrolidin-2-yl]methoxy)biphenyl-4-carboxamide [Palmer 2005]; N-(1-[(cyanomethyl)carbamoyl]cyclohexyl)-4'-([1-(2-hydroxyethyl)piperidin-4-yl]oxy)biphenyl-4-carboxamide [Palmer 2005]; N-(1-[(cyanomethyl)carbamoyl]cyclohexyl)-4'-([4-(2,2,2-trifluoroethyl)piperazin-1-yl]sulfonyl)biphenyl-4-carboxamide [Palmer 2005]; N-(1-[(cyanomethyl)carbamoyl]cyclohexyl)-4'-isoxazol-5-ylbiphenyl-4-carboxamide [Palmer 2005]; N-(1-[(cyanomethyl)carbamoyl]cyclohexyl)-4'-piperazin-1-ylbiphenyl-4-carboxamide [Palmer 2005]
Inhibitors (-) in Homo sapiens: N-(1-[(cyanomethyl)carbamoyl]cyclohexyl)-4'-[(1-methylpiperidin-3-yl)oxy]biphenyl-4-carboxamide [Palmer 2005]; N-(1-[(cyanomethyl)carbamoyl]cyclohexyl)-4'-[(1-methylpiperidin-4-yl)oxy]biphenyl-4-carboxamide [Palmer 2005]; N-(1-[(cyanomethyl)carbamoyl]cyclohexyl)-4'-[methyl(1-methylpyrrolidin-3-yl)amino]biphenyl-4-carboxamide [Palmer 2005]; N-(1-[(cyanomethyl)carbamoyl]cyclohexyl)-4-(2-(4-[(1-methylethyl)amino]piperidin-1-yl)-1,3-thiazol-4-yl)benzamide [Palmer 2005]; N-(1-[(cyanomethyl)carbamoyl]cyclohexyl)-4-(2-(4-[methyl(1-methylethyl)amino]piperidin-1-yl)-1,3-thiazol-4-yl)benzamide [Palmer 2005]; N-(1-[(cyanomethyl)carbamoyl]cyclohexyl)-4-(2-morpholin-4-yl-1,3-thiazol-4-yl)benzamide [Palmer 2005]; N-(1-[(cyanomethyl)carbamoyl]cyclohexyl)-4-(2-[(4-methylpiperazin-1-yl)amino]-1,3-thiazol-4-yl)benzamide [Palmer 2005]; N-(1-[(cyanomethyl)carbamoyl]cyclohexyl)-4-(2-[(4-methylpiperazin-1-yl)methyl]-1,3-thiazol-4-yl)benzamide [Palmer 2005]; N-(1-[(cyanomethyl)carbamoyl]cyclohexyl)-4-(2-[3-(dimethylamino)pyrrolidin-1-yl]-1,3-thiazol-4-yl)benzamide [Palmer 2005]; N-(1-[(cyanomethyl)carbamoyl]cyclohexyl)-4-(2-[4-(2-methoxyethyl)piperazin-1-yl]-1,3-thiazol-4-yl)benzamide [Palmer 2005]; N-(1-[(cyanomethyl)carbamoyl]cyclohexyl)-4-(2-[4-(tetrahydro-2H-pyran-4-yl)piperazin-1-yl]-1,3-thiazol-4-yl)benzamide [Palmer 2005]; N-(1-[(cyanomethyl)carbamoyl]cyclohexyl)-4-(4-methylpiperazin-1-yl)benzamide [Palmer 2005]; N-(1-[(cyanomethyl)carbamoyl]cyclohexyl)-4-(4-propylpiperazin-1-yl)benzamide [Palmer 2005]; N-(1-[(cyanomethyl)carbamoyl]cyclohexyl)-4-(dimethylamino)benzamide [Palmer 2005]; N-(1-[(cyanomethyl)carbamoyl]cyclohexyl)-4-ethynylbenzamide [Palmer 2005]; N-(1-[(cyanomethyl)carbamoyl]cyclohexyl)-4-morpholin-4-ylbenzamide [Palmer 2005]; N-(1-[(cyanomethyl)carbamoyl]cyclohexyl)-4-[(4-methylpiperazin-1-yl)carbonyl]benzamide [Palmer 2005]; N-(1-[(cyanomethyl)carbamoyl]cyclohexyl)-4-[(4-methylpiperazin-1-yl)sulfonyl]benzamide [Palmer 2005]; N-(1-[(cyanomethyl)carbamoyl]cyclohexyl)-4-[2-(1,4-dimethylpiperidin-4-yl)-1,3-thiazol-4-yl]benzamide [Palmer 2005]; N-(1-[(cyanomethyl)carbamoyl]cyclohexyl)-4-[2-(1-methylpiperidin-4-yl)-1,3-thiazol-4-yl]benzamide [Palmer 2005]; N-(1-[(cyanomethyl)carbamoyl]cyclohexyl)-4-[2-(4-methylpiperazin-1-yl)-1,3-thiazol-4-yl]benzamide [Palmer 2005]; N-(1-[(cyanomethyl)carbamoyl]cyclohexyl)-4-[2-(4-morpholin-4-ylpiperidin-1-yl)-1,3-thiazol-4-yl]benzamide [Palmer 2005]; N-(1-[(cyanomethyl)carbamoyl]cyclohexyl)-4-[2-(morpholin-4-ylmethyl)-1,3-thiazol-4-yl]benzamide [Palmer 2005]
Inhibitors (-) in Homo sapiens: N-(1-[(cyanomethyl)carbamoyl]cyclohexyl)-4-[2-(piperidin-4-yloxy)-1,3-thiazol-4-yl]benzamide [Palmer 2005]; N-(1-[(cyanomethyl)carbamoyl]cyclohexyl)biphenyl-3-carboxamide [Palmer 2005]; N-(1-[(cyanomethyl)carbamoyl]cyclohexyl)biphenyl-4-carboxamide [Palmer 2005]; N-(cyanomethyl)-1-[(3-phenylpropanoyl)amino]cyclohexanecarboxamide [Palmer 2005]; N2-[(benzyloxy)carbonyl]-N-(cyanomethyl)-5,5,5-trifluoro-D-leucinamide [Palmer 2005]; N2-[(benzyloxy)carbonyl]-N-(cyanomethyl)-D-leucinamide [Palmer 2005]; N2-[(benzyloxy)carbonyl]-N-(cyanomethyl)-L-isoleucinamide [Palmer 2005]; N2-[(benzyloxy)carbonyl]-N-(cyanomethyl)-L-leucinamide [Palmer 2005]; N2-[(benzyloxy)carbonyl]-N-(cyanomethyl)-L-norleucinamide [Palmer 2005]; N-[(1S)-1-([1-(2-hydroxy-2,3-dihydro-1,4-benzodioxin-2-yl)ethenyl]carbamoyl)-3-methylbutyl]-1-benzofuran-2-carboxamide [Yamashita 2004]; N-[(1S)-1-([3-(2-hydroxyphenoxy)-1-methylidene-2-oxopropyl]carbamoyl)-3-methylbutyl]-1-benzofuran-2-carboxamide [Yamashita 2004]; cystatin C (natural inhibitor of cathepsin K, reversible, tight-binding competitive inhibitor) [Lecaille 2008]; H-kininogen (natural inhibitor of cathepsin K, reversible, tight-binding competitive inhibitor) [Lecaille 2008]; L-kininogen (natural inhibitor of cathepsin K, reversible, tight-binding competitive inhibitor) [Lecaille 2008]; Stefin B (natural inhibitor of cathepsin K, reversible, tight-binding competitive inhibitor) [Lecaille 2008]; Boc-I (lysosomotropic, water-soluble polymer selective catK inhibitor. Inhibition of catK greatly reduces melanoma cell invasion through Matrigel basement membrane matrix and increases detection of internalized collagen) [Quintanilla-Dieck 2008]; (2S)-2-(biphenyl-2-yloxy)-N-[2-[(4-methoxyphenyl)amino]ethyl]-4-methylpentanamide [Shinozuka 2006]; (2S)-2-(biphenyl-3-yloxy)-N-[2-[(4-methoxyphenyl)amino]ethyl]-4-methylpentanamide [Shinozuka 2006]; (2S)-2-(biphenyl-4-yloxy)-N-[2-[(4-methoxyphenyl)amino]ethyl]-4-methylpentanamide [Shinozuka 2006]; (2S)-N-[2-[(4-methoxyphenyl)amino]ethyl]-4-methyl-2-(3-phenoxyphenoxy)pentanamide [Shinozuka 2006]; (2S)-N-[2-[(4-methoxyphenyl)amino]ethyl]-4-methyl-2-(4-phenoxyphenoxy)pentanamide [Shinozuka 2006]; (2S)-N-[2-[(4-methoxyphenyl)amino]ethyl]-4-methyl-2-phenoxypentanamide [Shinozuka 2006]; 1-(4-cyclohexylphenoxy)-N-[2-[(4-methoxyphenyl)amino]ethyl]cyclohexanecarboxamide [Shinozuka 2006]; 1-(4-ethylphenoxy)-N-[2-[(4-methoxyphenyl)amino]ethyl]cyclohexanecarboxamide [Shinozuka 2006]; 1-(biphenyl-2-ylamino)-N-[2-[(4-methoxyphenyl)amino]ethyl]cyclohexanecarboxamide [Shinozuka 2006]
Inhibitors (-) in Homo sapiens: 1-(biphenyl-3-ylamino)-N-[(1R)-2-[(4-methoxyphenyl)amino]-1-methylethyl]cyclohexanecarboxamide [Shinozuka 2006]; 1-(biphenyl-3-ylamino)-N-[(1S)-1-[[(4-methoxyphenyl)amino]methyl]butyl]cyclohexanecarboxamide [Shinozuka 2006]; 1-(biphenyl-3-ylamino)-N-[(1S)-1-[[(4-methoxyphenyl)amino]methyl]pentyl]cyclohexanecarboxamide [Shinozuka 2006]; 1-(biphenyl-3-ylamino)-N-[(1S)-1-[[(4-methoxyphenyl)amino]methyl]propyl]cyclohexanecarboxamide [Shinozuka 2006]; 1-(biphenyl-3-ylamino)-N-[(1S)-2-[(4-methoxyphenyl)amino]-1-methylethyl]cyclohexanecarboxamide [Shinozuka 2006]; 1-(biphenyl-3-ylamino)-N-[2-[(4-methoxyphenyl)amino]ethyl]cyclohexanecarboxamide [Shinozuka 2006]; 1-(biphenyl-3-yloxy)-N-[2-[(4-methoxyphenyl)amino]ethyl]cyclohexanecarboxamide [Shinozuka 2006]; 1-(biphenyl-4-ylamino)-N-[2-[(4-methoxyphenyl)amino]ethyl]cyclohexanecarboxamide [Shinozuka 2006]; 1-(biphenyl-4-yloxy)-N-[2-[(4-methoxyphenyl)amino]ethyl]cyclohexanecarboxamide [Shinozuka 2006]; 3-(4-[[(2S)-2-([[1-(biphenyl-3-ylamino)cyclohexyl]carbonyl]amino)butyl]amino]phenoxy)propanoic acid [Shinozuka 2006]; 3-[4-([(2S)-2-[(N-biphenyl-3-yl-L-leucyl)amino]butyl]amino)phenoxy]propanoic acid [Shinozuka 2006]; N-[2-[(4-methoxyphenyl)amino]ethyl]-1-(phenylamino)cyclohexanecarboxamide [Shinozuka 2006]; N-[2-[(4-methoxyphenyl)amino]ethyl]-1-phenoxycyclohexanecarboxamide [Shinozuka 2006]; N-[2-[(4-methoxyphenyl)amino]ethyl]-1-[4-(1-methylethyl)phenoxy]cyclohexanecarboxamide [Shinozuka 2006]; N2-(3-cyclohexylphenyl)-N-[2-[(4-methoxyphenyl)amino]ethyl]-L-leucinamide [Shinozuka 2006]; N2-biphenyl-3-yl-N-[(1S)-1-[([4-[2-(1H-tetrazol-5-yl)ethoxy]phenyl]amino)methyl]propyl]-L-leucinamide [Shinozuka 2006]; N2-biphenyl-3-yl-N-[(1S)-1-[[(4-methoxyphenyl)amino]methyl]propyl]-L-leucinamide [Shinozuka 2006]; N2-biphenyl-3-yl-N-[(1S)-2-[(4-methoxyphenyl)amino]-1-methylethyl]-L-leucinamide [Shinozuka 2006]; N2-biphenyl-3-yl-N-[2-[(4-methoxyphenyl)amino]ethyl]-L-leucinamide [Shinozuka 2006]; N2-[(benzyloxy)carbonyl]-N-[2-[(4-methoxyphenyl)amino]ethyl]-L-leucinamide [Shinozuka 2006]; tert-butyl 3-(4-[[(2S)-2-([[1-(biphenyl-3-ylamino)cyclohexyl]carbonyl]amino)butyl]amino]phenoxy)propanoate [Shinozuka 2006]; tert-butyl 3-[4-([(2S)-2-[(N-biphenyl-3-yl-L-leucyl)amino]butyl]amino)phenoxy]propanoate [Shinozuka 2006]; 2-methylpropyl [(1S)-1-[(5-furan-2-yl-1,3,4-oxadiazol-2-yl)carbonyl]butyl]carbamate [Palmer 2006]; 4-(dimethylamino)-N-[1-([(1S)-1-[(5-furan-2-yl-1,3,4-oxadiazol-2-yl)carbonyl]butyl]carbamoyl)cyclohexyl]benzamide [Palmer 2006]
Inhibitors (-) in Homo sapiens: 4-(trifluoromethoxy)-N-(1-[[(1S)-1-([5-[3-(trifluoromethyl)phenyl]-1,3,4-oxadiazol-2-yl]carbonyl)butyl]carbamoyl]cyclohexyl)benzamide [Palmer 2006]; 4-(trifluoromethoxy)-N-(1-[[(1S)-1-([5-[4-(trifluoromethyl)phenyl]-1,3,4-oxadiazol-2-yl]carbonyl)butyl]carbamoyl]cyclohexyl)benzamide [Palmer 2006]; 4-fluoro-N-[1-([(1S)-1-[(5-furan-2-yl-1,3,4-oxadiazol-2-yl)carbonyl]butyl]carbamoyl)cyclohexyl]benzamide [Palmer 2006]; benzyl (2S)-2-([(1S)-1-[(5-furan-2-yl-1,3,4-oxadiazol-2-yl)carbonyl]butyl]carbamoyl)-4-methylpentanoate [Palmer 2006]; benzyl [(1S)-1-[(5-furan-2-yl-1,3,4-oxadiazol-2-yl)carbonyl]butyl]carbamate [Palmer 2006]; N-(1-[[(1S)-1-[[5-(1-methylethyl)-1,3,4-oxadiazol-2-yl]carbonyl]butyl]carbamoyl]cyclohexyl)-4-(trifluoromethoxy)benzamide [Palmer 2006]; N-(1-[[(1S)-1-[[5-(3-methoxyphenyl)-1,3,4-oxadiazol-2-yl]carbonyl]butyl]carbamoyl]cyclohexyl)-4-(trifluoromethoxy)benzamide [Palmer 2006]; N-(1-[[(1S)-1-[[5-(4-methoxyphenyl)-1,3,4-oxadiazol-2-yl]carbonyl]butyl]carbamoyl]cyclohexyl)-4-(trifluoromethoxy)benzamide [Palmer 2006]; N-[(1S)-1-[(5-furan-2-yl-1,3,4-oxadiazol-2-yl)carbonyl]butyl]-2-phenylacetamide [Palmer 2006]; N-[(1S)-1-[(5-furan-2-yl-1,3,4-oxadiazol-2-yl)carbonyl]butyl]-3-phenylpropanamide [Palmer 2006]; N-[(1S)-1-[(5-furan-2-yl-1,3,4-oxadiazol-2-yl)carbonyl]butyl]-N2-(2,2,2-trifluoroethyl)-L-leucinamide [Palmer 2006]; N-[1-([(1S)-1-[(5-ethyl-1,3,4-oxadiazol-2-yl)carbonyl]butyl]carbamoyl)cyclohexyl]-4-(trifluoromethoxy)benzamide [Palmer 2006]; N-[1-([(1S)-1-[(5-furan-2-yl-1,3,4-oxadiazol-2-yl)carbonyl]butyl]carbamoyl)cyclohexyl]-4-(trifluoromethoxy)benzamide [Palmer 2006]; N-[1-([(1S)-1-[(5-methoxy-1,3,4-oxadiazol-2-yl)carbonyl]butyl]carbamoyl)cyclohexyl]-4-(trifluoromethoxy)benzamide [Palmer 2006]; N-[1-([(1S)-1-[(5-phenyl-1,3,4-oxadiazol-2-yl)carbonyl]butyl]carbamoyl)cyclohexyl]-4-(trifluoromethoxy)benzamide [Palmer 2006]; N-[1-([(1S)-1-[(5-tert-butyl-1,3,4-oxadiazol-2-yl)carbonyl]butyl]carbamoyl)cyclohexyl]-4-(trifluoromethoxy)benzamide [Palmer 2006]; N-[1-([(1S)-1-[(5-thiophen-2-yl-1,3,4-oxadiazol-2-yl)carbonyl]butyl]carbamoyl)cyclohexyl]-4-(trifluoromethoxy)benzamide [Palmer 2006]; tert-butyl [(1S)-1-([5-[4-(dimethylamino)phenyl]-1,3,4-oxadiazol-2-yl]carbonyl)butyl]carbamate [Palmer 2006]; tert-butyl [(1S)-1-[(5-thiophen-2-yl-1,3,4-oxadiazol-2-yl)carbonyl]butyl]carbamate [Palmer 2006]; tert-butyl [(1S)-1-[[5-(1-methylethyl)-1,3,4-oxadiazol-2-yl]carbonyl]butyl]carbamate [Palmer 2006]; tert-butyl [(1S)-1-[[5-(2-methoxyphenyl)-1,3,4-oxadiazol-2-yl]carbonyl]butyl]carbamate [Palmer 2006]

References:
[Bossard 1996] Bossard, M.J.; Tomaszek, T.A.; Thompson, S.K.; Amegadzie, B.Y.; Hanning, C.R.; Jones, C.J.; Kurdyla, J.T.; McNulty, D.E.; Drake, F.H.; Gowen, M.; Levy, M.A. Proteolytic activity of human osteoclast cathepsin K. Expression, purification, activation and substrate identification (1996), J. Biol. Chem., 271, 12517-12524.
[Brömme 1996a] Brömme, D.; Klaus, J.L.; Okamoto, K.; Rasnik, D.; Palmer, J.T. Peptidyl vinly sulphones: a new class of potent and selective cysteine proteinase inhibitors (1996), Biochem. J., 315, 85-89.
[McGrath 1997] McGrath, M.E.; Klaus, J.L.; Barnes, M.G.; Brömme, D. Crystal structure of human cathepsin K complexed with a potent inhibitor (1997), Nature Struct. Biol., 4, 105-109.
[Schick 1998] Schick, C.; Pemberton, P.A.; Shi, G.P.; Kamachi, Y.; Cataltepe, S.; Bartuski, A.J.; Gornstein, E.R.; Brömme, D.; Chapman, H.A.; Silverman, G.A. Cross-class inhibition of the cysteine proteinases cathepsins K, L, and S by the serpin squamous cell carcinoma antigen I: a kinetic analysis (1998), Biochemistry, 37, 5258-5266.
[Linnevers 1997] Linnevers, C.J.; McGrath, M.E.; Armstrong, R.; Mistry, F.R.; Barnes, M.G.; Klaus, J.L.; Palmer, J.T.; Katz, B.A.; Brömme, D. Expression of human cathepsin K in Pichia pastoris and preliminary crystallographic studies of an inhibitor complex (1997), Protein Sci., 6, 919-921.
[Brömme 1996b] Brömme, D.; Okamoto, K.; Wang, B.B.; Biroc, S. Human cathepsin O2, a matrix protein-degrading cysteine protease expressed in osteoclasts (1996), J. Biol. Chem., 271, 2126-2132.
[Thomson 1997] Thomson, S.K.; Halbert, S.M.; Bossard, M.J.; Tomaszek, T.A.; Levy, M.A.; Zhao, B.; Smith, W.W.; Abdel- Meguid, S.S.; Janson, C.A.; D'Alessio, K.J.; McQueney, M.S.; Amegadzie, B.Y.; Hanning, C.R.; DesJarlais, R.L.; Briand, J.; Sakkar, S.K.; Huddleston, M.J.; Ijames, C.F.; Carr, S.A; Garnes, K.T.; Shu, A.; Heys, J.R.; Bradbeer, J.; Zembryki, D.; Lee-Rykyczewski, L.; James, I.E.; Lark, M.W.; Drake, F.H.; Gowen, M.; Gleason, J.G.; Veber, D.F. Design of potent and selective human cathepsin K inhibitors that span the active site (1997), Proc. Natl. Acad. Sci. USA, 94, 1429-1454.
[Marquis 2001a] Marquis, R.W.; Ru, Y.; LoCastro, S.M.; Zeng, J.; et al. Azepanone-based Inhibitors of human and rat cathepsin K (2001), J. Med. Chem., 44, 1380-1395.
[Robichaud 2003] Robichaud, J.; Oballa, R.; Prasit, P.; Falgueyret, J.P.; Percival, M.D.; Wesolowski, G.; Rodan, S.B.; Kimmel, D.; Johnson, C.; Bryant, C.; Venkatraman, S.; Setti, E.; Mendonca, R.; Palmer, J.T. A novel class of nonpeptidic biaryl inhibitors of human cathepsin K (2003), J. Med. Chem., 46, 3709-3727.
[Guay 2000] Guay, J.; Falgueyret, J.P.; Ducret, A.; Percival, M.D.; Mancini, J.A. Potency and selectivity of inhibition of cathepsin K, L and S by their respective propeptides (2000), Eur. J. Biochem., 267, 6311-6318.
[Falgueyret 2001] Falgueyret, J.P.; Oballa, R.M.; Okamoto, O.; Wesolowski, G.; Aubin, Y.; Rydzewski, R.M.; Prasit, P.; Riendeau, D.; Rodan, S.B.; Percival, M.D. Novel, nonpeptidic cyanamides as potent and reversible inhibitors of human cathepsins K and L (2001), J. Med. Chem., 44, 94-104.
[Billington 2000] Billington, C.J.; Mason, P.; Magny, M.C.; Mort, J.S. The slow-binding inhibition of cathepsin K by its propeptide (2000), Biochem. Biophys. Res. Commun., 276, 924-929.
[Bossard 1999] Bossard, M.J.; Tomaszek, T.A.; Levy, M.A.; Ijames, C.F.; Huddleston, M.J.; Briand, J.; Thompson, S.; Halpert, S.; Veber, D.F.; Carr, S.A.; Meek, T.D.; Tew, D.G. Mechanism of inhibition of cathepsin K by potent, selective 1,5-Diacylcarbohydrazides: A new class of mechanism-based inhibitors of thiol proteases (1999), Biochemistry, 38, 15893-15902.
[Wang 2002] Wang, D.; Pechar, M.; Li, W.; Kopeckova, P.; Bromme, D.; Kopecek, J. Inhibition of cathepsin K with lysosomotropic macromolecular inhibitors (2002), Biochemistry, 41, 8849-8859.
[McGrath 2003] McGrath, M.E.; Sprengeler, P.A.; Hill, C.M.; Martichonok, V.; Cheung, H.; Somoza, J.R.; Palmer, J.T.; Janc, J.W. Peptide ketobenzoxazole inhibitors bound to cathepsin K (2003), Biochemistry, 42, 15018-15028.
[Marquis 2001b] Marquis, R.W.; Ru, Y.; Zeng, J.; Trout, R.E.; LoCastro, S.M.; Gribble, A.D.; Witherington, J.; Fenwick, A.E.; Garnier, B.; Tomaszek, T.; Tew, D.; Hemling, M.E.; Quinn, C.J.; Smith, W.W.; Zhao, B.; McQueney, M.S.; Janson, C.A.; D'Alessio, K.; Veber, D.F. Cyclic ketone inhibitors of the cysteine protease cathepsin K (2001), J. Med. Chem., 44, 725-736.
[Altmann 2002] Altmann, E.; Renaud, J.; Green, J.; Farley, D.; Cutting, B.; Jahnke, W. Arylaminoethyl amides as novel non-covalent cathepsin K inhibitors (2002), J. Med. Chem., 45, 2352-2354.
[Tavares 2004] Tavares, F.X.; Boncek, V.; Deaton, D.N.; Hassell, A.M.; Long, S.T.; Miller, A.B.; Payne, A.A.; Miller, L.R.; Shewchuk, L.M.; Wells-Knecht, K.; Willard, D.H., Jr.; Wright, L.L.; Zhou, H.Q. Design of potent, selective, and orally bioavailable inhibitors of cysteine protease cathepsin k (2004), J. Med. Chem., 47, 588-599.
[Hwang 2002] Hwang, H.S.; Chung, H.S. Preparation of active recombinant cathepsin K expressed in bacteria as inclusion body (2002), Protein Expr. Purif., 25, 541-546.
[Altmann 2006] Altmann, E.; Aichholz, R.; Betschart, C.; Buhl, T.; Green, J.; Lattmann, R.; Missbach, M. Dipeptide nitrile inhibitors of cathepsin K (2006), Bioorg. Med. Chem. Lett., 16, 2549-2554.
[Palmer 2005] Palmer, J.T.; Bryant, C.; Wang, D.X.; Davis, D.E.; Setti, E.L.; Rydzewski, R.M.; Venkatraman, S.; Tian, Z.Q.; Burrill, L.C.; Mendonca, R.V.; Springman, E.; McCarter, J.; Chung, T.; Cheung, H.; Janc, J.W.; McGrath, M.; Somoza, J.R.; Enriquez, P.; Yu, Z.W.; Strickley, R.M.; Liu, L.; Venuti, M.C.; Percival, M.D.; et al Design and synthesis of tri-ring P3 benzamide-containing aminonitriles as potent, selective, orally effective inhibitors of cathepsin K (2005), J. Med. Chem., 48, 7520-7534.
[Yamashita 2004] Yamashita, D.S.; Xie, R.; Lin, H.; Wang, B.; Shi, S.D.; Quinn, C.J.; Hemling, M.E.; Hissong, C.; Tomaszek, T.A.; Veber, D.F. Benzodioxocin-3-ones and N-acyl-3-amino-3-buten-2-ones: novel classes of cathepsin K cysteine protease inhibitors (2004), J. Pept. Res., 63, 265-269.
[Lecaille 2007] Lecaille, F.; Vandier, C.; Godat, E.; Herve-Grepinet, V.; Broemme, D.; Lalmanach, G. Modulation of hypotensive effects of kinins by cathepsin K (2007), Arch. Biochem. Biophys., 459, 129-136.
[Lecaille 2008] Lecaille, F.; Broemme, D.; Lalmanach, G. Biochemical properties and regulation of cathepsin K activity (2008), Biochimie, 90, 208-226.
[Quintanilla-Dieck 2008] Quintanilla-Dieck, M.J.; Codriansky, K.; Keady, M.; Bhawan, J.; Ruenger, T.M. Cathepsin K in Melanoma Invasion (2008), J. Invest. Dermatol., 128, 2281-2288.
[Shinozuka 2006] Shinozuka, T.; Shimada, K.; Matsui, S.; Yamane, T.; Ama, M.; Fukuda, T.; Taki, M.; Naito, S. 4-Aminophenoxyacetic acids as a novel class of reversible cathepsin K inhibitors (2006), Bioorg. Med. Chem. Lett., 16, 1502-1505.
[Palmer 2006] Palmer, J.T.; Hirschbein, B.L.; Cheung, H.; McCarter, J.; Janc, J.W.; Yu, Z.W.; Wesolowski, G. Keto-1,3,4-oxadiazoles as cathepsin K inhibitors (2006), Bioorg. Med. Chem. Lett., 16, 2909-2914.
[Adkison 2006] Adkison, K.K.; Barrett, D.G.; Deaton, D.N.; Gampe, R.T.; Hassell, A.M.; Long, S.T.; McFadyen, R.B.; Miller, A.B.; Miller, L.R.; Payne, J.A.; Shewchuk, L.M.; Wells-Knecht, K.J.; Willard, D.H.; Wright, L.L. Semicarbazone-based inhibitors of cathepsin K, are they prodrugs for aldehyde inhibitors? (2006), Bioorg. Med. Chem. Lett., 16, 978-983.
[Barrett 2007] Barrett, D.G.; Catalano, J.G.; Deaton, D.N.; Long, S.T.; McFadyen, R.B.; Miller, A.B.; Miller, L.R.; Samano, V.; Tavares, F.X.; Wells-Knecht, K.J.; Wright, L.L.; Zhou, H.Q. Acyclic, orally bioavailable ketone-based cathepsin K inhibitors (2007), Bioorg. Med. Chem. Lett., 17, 22-27.
[Dejica 2008] Dejica, V.M.; Mort, J.S.; Laverty, S.; Percival, M.D.; Antoniou, J.; Zukor, D.J.; Poole, A.R. Cleavage of type II collagen by cathepsin K in human osteoarthritic cartilage (2008), Am. J. Pathol., 173, 161-169.
[Zhao 2009] Zhao, Q.; Jia, Y.; Xiao, Y. Cathepsin K: a therapeutic target for bone diseases (2009), Biochem. Biophys. Res. Commun., 380, 721-723.
[Kozloff 2009] Kozloff, K.M.; Quinti, L.; Patntirapong, S.; Hauschka, P.V.; Tung, C.H.; Weissleder, R.; Mahmood, U. Non-invasive optical detection of cathepsin K-mediated fluorescence reveals osteoclast activity in vitro and in vivo (2009), Bone, 44, 190-198.
[Tada 2008] Tada, S.; Tsutsumi, K.; Ishihara, H.; Suzuki, K.; Gohda, K.; Teno, N. Species differences between human and rat in the substrate specificity of cathepsin K (2008), J. Biochem., 144, 499-506.
[Li 2008] Li, Z.; Kienetz, M.; Cherney, M.M.; James, M.N.; Broemme, D. The crystal and molecular structures of a cathepsin K:chondroitin sulfate complex (2008), J. Mol. Biol., 383, 78-91.
[Mikosch 2008] Mikosch, P.; Kerschan-Schindl, K.; Woloszczuk, W.; Stettner, H.; Kudlacek, S.; Kresnik, E.; Gallowitsch, H.J.; Lind, P.; Pietschmann, P. High cathepsin K levels in men with differentiated thyroid cancer on suppressive L-thyroxine therapy (2008), Thyroid, 18, 27-33.
[Novinec 2010] Novinec, M.; Kovacic, L.; Lenarcic, B.; Baici, A. Conformational flexibility and allosteric regulation of cathepsin K (2010), Biochem. J., 429, 379-389.
[Cherney 2011] Cherney, M.M.; Lecaille, F.; Kienitz, M.; Nallaseth, F.S.; Li, Z.; James, M.N.; Broemme, D. Structure-activity analysis of cathepsin K/chondroitin 4-sulfate interactions (2011), J. Biol. Chem., 286, 8988-8998.
[Roy 2012] Roy, S.; Dattagupta, J.; Biswas, S. Expression of recombinant human cathepsin K is enhanced by codon optimization (2012), Process Biochem., 47, 1944-1947.